5-Deoxystrigol (cpd18020) in ModelSEED biochemistry

formula C19H22O5, charge 0; SMILES CC1=C[C@H](O/C=C2/C(=O)O[C@@H]3C4=C(CCCC4(C)C)C[C@H]23)OC1=O; InChIKey QXTUQXRFEBHUBA-DYLOANJQSA-N

KEGG C18037; MetaCyc CPD-14652

Formed in:
- Strigolactone ABC-rings => 5-Deoxystrigol (rxn15893)
- H+ + Acceptor + carlactone carboxylate <=> 5-Deoxystrigol + Donor-H2 (rxn46314)
Consumed in:
- 5-Deoxystrigol => Strigol (rxn15894, EC 1.14.13.-)